# References for The Resistin-like Molecule (RELM) Family (TC 9.B.329)

Chumakov, A.M., T. Kubota, S. Walter, and H.P. Koeffler. (2004). Identification of murine and human XCP1 genes as C/EBP-ε-dependent members of FIZZ/Resistin gene family. Oncogene 23: 3414-3425.
Harris, T.A., S. Gattu, D.C. Propheter, Z. Kuang, S. Bel, K.A. Ruhn, A.L. Chara, M. Edwards, C. Zhang, J.H. Jo, P. Raj, C.C. Zouboulis, H.H. Kong, J.A. Segre, and L.V. Hooper. (2019). Resistin-like Molecule α Provides Vitamin-A-Dependent Antimicrobial Protection in the Skin. Cell Host Microbe 25: 777-788.e8.
Luo, J., H.P. Li, F. Xu, B.Q. Wu, and H.C. Lin. (2019). Early diagnosis of necrotizing enterocolitis by plasma RELMβ and thrombocytopenia in preterm infants: A pilot study. Pediatr Neonatol. [Epub: Ahead of Print]